maltose-6-phosphate (cpd01919) in ModelSEED biochemistry

formula C12H21O14P, charge -2, mass 421.0; SMILES O=P([O-])([O-])OC[C@H]1O[C@H](O[C@H]2[C@H](O)[C@@H](O)[C@@H](O)O[C@@H]2CO)[C@H](O)[C@@H](O)[C@@H]1O; InChIKey ITPHOIFCAFNCLL-ASMJPISFSA-L

Synonyms: 4-O-(6-O-phosphonato-alpha-D-glucopyranosyl)-alpha-D-glucopyranose; D-maltose-6-phosphate; Maltose 6'-phosphate; alpha-D-glucopyranosyl-(1->4)-D-glucose 6'-phosphate; alpha-maltose 6'-phosphate; maltose 6'-phosphate dianion; maltose 6-phosphate

KEGG C02995, G10519; MetaCyc CPD-1244; ChEBI 57478; BiGG malt6p

Formed in:
- Phosphoenolpyruvate [inside] + Maltose [outside] => Pyruvate [inside] + maltose-6-phosphate [inside] (rxn05607)
- Maltose + Protein N-pros-phosphohistidine <=> maltose-6-phosphate + Protein histidine (rxn06592, EC 2.7.1.69)
- L-Malate [inside] + Mal-EIIBC-phosphate [outside] <=> maltose-6-phosphate [outside] + Mal-EIIBC [outside] (rxn11136)
- alpha-Maltose + Protein N-pros-phosphohistidine <=> maltose-6-phosphate + Protein histidine (rxn15448, EC 2.7.1.69)
- maltose-6-phosphate [outside] <=> maltose-6-phosphate [inside] (rxn29403)
- H+ [outside] + maltose-6-phosphate [outside] <=> H+ [inside] + maltose-6-phosphate [inside] (rxn29576)
- H2O [inside] + ATP [inside] + maltose-6-phosphate [outside] => ADP [inside] + Phosphate [inside] + H+ [inside] + maltose-6-phosphate [inside] (rxn29746)
- H+ [inside] + alpha-Maltose [outside] + PTSH-PHOSPHORYLATED [inside] <=> maltose-6-phosphate [inside] + Protein-Histidines [inside] (rxn44248)
- Maltose [outside] + N(pros)-phospho-L-histidyl-[protein] [inside] <=> maltose-6-phosphate [inside] + L-histidyl-[protein] [inside] (rxn52785)
Consumed in:
- H2O + maltose-6-phosphate => D-Glucose + D-glucose-6-phosphate (rxn00607, EC 3.2.1.122)
- H2O + maltose-6-phosphate <=> alpha-D-Glucose + alpha-D-Glucose 6-phosphate (rxn15075, EC 3.2.1.122)
- H2O + maltose-6-phosphate <=> beta-D-Glucose + beta-D-Glucose 6-phosphate (rxn15076, EC 3.2.1.122)
- H2O + maltose-6-phosphate => Phosphate + Maltose (rxn40273, EC 1.11.1.13, 1.16.3.-)